Ortholog: WD repeat-containing protein 13
KEGG ortholog K24739
Symbol: WDR13

Functional classification
- KEGG Orthology (KO) > Brite Hierarchies > Protein families: signaling and cellular processes > Domain-containing proteins not elsewhere classified
- Domain-containing proteins not elsewhere classified > Other domain-containing proteins > WD40 repeat (WDR) domain-containing proteins

Genes in model organisms
- Homo sapiens (human): WDR13
- Mus musculus (house mouse): Wdr13
- Arabidopsis thaliana (thale cress): AT2G16405
- Rattus norvegicus (rat): Wdr13
- Danio rerio (zebrafish): wdr13
- Oryza sativa japonica (Japanese rice): 4327892

References
- Singh BN et al. A highly conserved human gene encoding a novel member of WD-repeat family of proteins (WDR13). Genomics 81:315-28 (2003) PMID:12659815
